Reaction: 4-O-Methyl-D-glucuronic acid + Alcohol = 4-O-Methyl-D-glucopyranuronate ester + H2O
Not balanced or not checked.
Compounds:
- 4-O-Methyl-D-glucuronic acid (MNXM1130103; keggC:C22374), C7H12O7, charge 0, SMILES CO[C@H]1[C@H](O)[C@@H](O)C(O)O[C@@H]1C(=O)O
- Alcohol (MNXM730842; keggC:C00069), H4O*, charge 0, SMILES [H]O[*]([H])([H])[H]
- 4-O-Methyl-D-glucopyranuronate ester (MNXM1133756; keggC:C22373), C7H11O7*, charge 0, SMILES [*]OC(=O)[C@H]1OC(O)[C@H](O)[C@@H](O)[C@@H]1OC
- H2O (WATER; mnx:WATER), H2O, charge 0, SMILES [H]O[H]

The same reaction in each source database:
- KEGG: 4-O-Methyl-D-glucopyranuronate ester + H2O <=> 4-O-Methyl-D-glucuronic acid + Alcohol

Names: (4-O-methyl)-D-glucuronate---lignin ester hydrolase; (4-O-methyl)-D-glucuronate--lignin esterase
EC numbers: 3.1.1.117 ((4-O-methyl)-D-glucuronate--lignin esterase)
Source identifiers: KEGG R12748
MetaNetX MNXR192814
